2,3-dihydroxynaphthalene
Danio rerio, Comparative Toxicogenomics Database, MeSH C053499

2,3-dihydroxynaphthalene results in increased expression of protein:
- cyp1a (PMID 23684558)

Effects on cell and tissue processes:
- 2,3-dihydroxynaphthalene affects chemosensory behavior, in Embryo, Nonmammalian (PMID 29094189)
- [2,3-dihydroxynaphthalene affects larval behavior] which affects chemosensory behavior (PMID 29094189)
- 2,3-dihydroxynaphthalene affects larval behavior (PMID 29094189)
- [2,3-dihydroxynaphthalene affects larval behavior] which affects optomotor response (PMID 29094189)
- 2,3-dihydroxynaphthalene affects optomotor response, in Embryo, Nonmammalian (PMID 29094189)
